Organism: Bacillus cytotoxicus (strain DSM 22905 / CIP 110041 / 391-98 / NVH 391-98)

Member: S-adenosylmethionine:tRNA ribosyltransferase-isomerase, gene queA (Bcer98_3135), UniProt A7GTA0, EC 2.4.99.17
  7-aminomethyl-7-carbaguanosine(34) in tRNA + S-adenosyl-L-methionine = epoxyqueuosine(34) in tRNA + adenine + L-methionine + 2 H(+) [RHEA:32155]
  Location: Cytoplasm
  Evidence for the pathway: by sequence model
Member: NADPH-dependent 7-cyano-7-deazaguanine reductase, gene queF (Bcer98_1067), UniProt A7GMN5, EC 1.7.1.13
  7-aminomethyl-7-carbaguanine + 2 NADP(+) = 7-cyano-7-carbaguanine + 2 NADPH + 3 H(+) [RHEA:13409]
  Location: Cytoplasm
  Function: Catalyzes the NADPH-dependent reduction of 7-cyano-7-deazaguanine (preQ0) to 7-aminomethyl-7-deazaguanine (preQ1).
  Evidence for the pathway: by sequence model
Member: Queuine tRNA-ribosyltransferase, gene tgt (Bcer98_3134), UniProt A7GT99, EC 2.4.2.29
  7-aminomethyl-7-carbaguanine + guanosine(34) in tRNA = 7-aminomethyl-7-carbaguanosine(34) in tRNA + guanine [RHEA:24104]
  Cofactors: Zn(2+)
  Evidence for the pathway: by sequence model

Pathway: tRNA-queuosine biosynthesis (trna modification) in Bacillus cytotoxicus (strain DSM 22905 / CIP 110041 / 391-98 / NVH 391-98).
